Gab2: innate immunity interactions
Curated in InnateDB. Organism: Mus musculus.

- Gab2 physically associates with Fyn (physical association). anti bait coimmunoprecipitation, mast cell, bone marrow, PMID 12089510
- Gab2 physically associates with Pik3r1 (physical association; Pik3r1 DNA). anti bait coimmunoprecipitation, mast cell, bone marrow, PMID 12089510
- Gab2 physically associates with Ptpn11 (physical association). anti bait coimmunoprecipitation, mast cell, bone marrow, PMID 12089510